A compound

## Properties
- Formula: C4H6O2S2
- Exact mass: 149.9809
- Mol weight: 150.22

## Reactions
- this compound + NADH + H+ <=> 3-Sulfanyl-2-(sulfanylmethyl)propanoate + NAD+ (R03761, EC 1.8.1.11)

This compound is Asparagusate.
KEGG compound C01892
Also called: Asparagusic acid; 1,2-Dithiolane-4-carboxylate

## Cross-references
- CAS: 2224-02-4
- PubChem: 5005
- ChEBI: 18091
- KNApSAcK: C00000304
- J-GLOBAL: J13.270E
